Pathway: 4-amino-4-deoxy-alpha-L-arabinose undecaprenyl phosphate biosynthesis
Organism: Escherichia coli (strain ATCC 8739 / DSM 1576 / NBRC 3972 / NCIMB 8545 / WDCM 00012 / Crooks)

Class: Glycolipid biosynthesis

Sub-pathway: 4-amino-4-deoxy-alpha-L-arabinose undecaprenyl phosphate from UDP-4-deoxy-4-formamido-beta-L-arabinose and undecaprenyl phosphate
Step 1 of 2: Undecaprenyl-phosphate 4-deoxy-4-formamido-L-arabinose transferase, gene arnC (EcolC_1395), UniProt B1IXT3, EC 2.4.2.53
  UDP-4-deoxy-4-formamido-beta-L-arabinose + di-trans,octa-cis-undecaprenyl phosphate = 4-deoxy-4-formamido-alpha-L-arabinopyranosyl di-trans,octa-cis-undecaprenyl phosphate + UDP [RHEA:27722]
  Location: Cell inner membrane; Multi-pass membrane protein
  Function: Catalyzes the transfer of 4-deoxy-4-formamido-L-arabinose from UDP to undecaprenyl phosphate. The modified arabinose is attached to lipid A and is required for resistance to polymyxin and cationic antimicrobial peptides.
  Evidence for the pathway: by sequence model
Step 2 of 2: Probable 4-deoxy-4-formamido-L-arabinose-phosphoundecaprenol deformylase ArnD, gene arnD (EcolC_1393), UniProt B1IXT1, EC 3.5.1.n3
  4-deoxy-4-formamido-alpha-L-arabinopyranosyl di-trans,octa-cis-undecaprenyl phosphate + H2O = 4-amino-4-deoxy-alpha-L-arabinopyranosyl di-trans,octa-cis-undecaprenyl phosphate + formate [RHEA:27734]
  Evidence for the pathway: by sequence model
